Pathway figure: Scheme of the N-linked glycosylation pathway
Paper: Increased Clinical Sensitivity and Specificity of Plasma Protein N-Glycan Profiling for Diagnosing Congenital Disorders of Glycosylation by Use of Flow Injection–Electrospray Ionization–Quadrupole Time-of-Flight Mass Spectrometry. Jie Chen, et al. Clin Chem. ;65(5):653-663. PMC6886244, F1
Possible Homo sapiens genes, matched automatically to the figure's text: GMPPA, MPI, PMM2, GMPPB, PGM3, ALG2, ALG13, NGLY1, ALG5, GMDS, FPGT, GALT, GNE, NANS, NANP, CMAS, CAD, GALE, UGP2, ALG12, MNS1, DOLK, ALG11

Caption: ER, endoplasmic reticulum; ERAD, endoplasmic reticulum-associated degradation; ERQC, endoplasmic reticulum-associated protein quality control; GII, glucosidase II; CNX cycle, calnexin cycle; UGGT, UDP-glucose:glycoprotein glucosyltransferase; COG, conserved oligomeric Golgi complex; OST, oligosaccharyltransferase; COPI or II, coat protein complex I or 2; TRAPP, trafficking protein particle complex; MnsI or II, mannosidase I or II; GnTI, II, or III, GlcNAc transferase I, II, or III; GalT, galactosyltransferase; ST, sialyltransferase; FucT, fucosyltransferase; GlcN-6P, glucosamine-6-phosphate. Human genes shown in the figure: PMM2, MPI, GMPPA, GMPPB, PGM3, NGLY1, DOLK, DHDSS, DPAGT1, ALG13, ALG14, ALG1, ALG2, ALG11, RFT1, DPM1–3, MPDU1, ALG3, ALG9, ALG12, ALG6, ALG8, UGP2, GALE, ALG5, ALG10, MOGS, GMDS, TSTA3, GK, FPGT, FUK, SLC35C1, SLC35A2, SLC35A3, GNE, NANS, NANP, CMAS, PGM1, and CAD.
